# CD180 antigen
KEGG ortholog K06555
Symbol: CD180

Functional classification
KEGG Orthology (KO) > Brite Hierarchies > Protein families: signaling and cellular processes > CD molecules
CD molecules > Proteins

Genes in model organisms
Homo sapiens (human): CD180
Mus musculus (house mouse): Cd180
Rattus norvegicus (rat): Cd180
Danio rerio (zebrafish): cd180

References
Miura Y et al. Molecular cloning of a human RP105 homologue and chromosomal localization of the mouse and human RP105 genes (Ly64 and LY64). Genomics 38:299-304 (1996) PMID:8975706
Ogata H et al. The toll-like receptor protein RP105 regulates lipopolysaccharide signaling in B cells. J Exp Med 192:23-9 (2000) doi:10.1084/jem.192.1.23
